CRISPR-associated exonuclease Cas4
KEGG ortholog K07464
Symbol: cas4
EC: 3.1.12.1

Functional classification:
KEGG Orthology (KO) > Brite Hierarchies > Protein families: signaling and cellular processes > Prokaryotic defense system
Enzymes > 3. Hydrolases > 3.1  Acting on ester bonds > 3.1.12  Exodeoxyribonucleases producing 3'-phosphomonoesters > 3.1.12.1  5' to 3' exodeoxyribonuclease (nucleoside 3'-phosphate-forming)
Prokaryotic defense system > CRISPR-Cas system > Type I CRISPR-Cas system > Subtype I-A factors
Prokaryotic defense system > CRISPR-Cas system > Type I CRISPR-Cas system > Subtype I-B factors
Prokaryotic defense system > CRISPR-Cas system > Type I CRISPR-Cas system > Subtype I-C factors
Prokaryotic defense system > CRISPR-Cas system > Type I CRISPR-Cas system > Subtype I-D factors
Prokaryotic defense system > CRISPR-Cas system > Type II CRISPR-Cas system > Subtype II-B factors

Genes in model organisms:
Synechocystis sp. PCC 6803: slr7015

Cross-references:
COG: COG1468
GO: 0045145

References:
Zhang J et al. The CRISPR associated protein Cas4 Is a 5' to 3' DNA exonuclease with an iron-sulfur cluster. PLoS One 7:e47232 (2012) doi:10.1371/journal.pone.0047232
